FH: pathway-derived functional interactions
Reactome functional interaction network. Organism: Homo sapiens.

FH is functionally linked, without direction, to [same complex, shared input] CLPP, CLPX, LONP1.